Pstk (MGI:MGI:2685945)
Organism: Mus musculus
Type: Gene Ontology causal activity model

Annotated activities:
- Pstk has L-seryl-tRNA(Sec) kinase activity [direct assay: PMID 15317934]
- Pstk acts causally upstream of or within selenocysteine incorporation [direct assay: PMID 15317934]
- Pstk has tRNA binding [direct assay: PMID 15317934]
Other statements:
- Pstk (located in mitochondrion) [high throughput direct assay: PMID 18614015]